tris(1,3-dichloro-2-propyl)phosphate
Xenopus tropicalis, Comparative Toxicogenomics Database, MeSH C016805

Effects on cell and tissue processes:
- tris(1,3-dichloro-2-propyl)phosphate affects developmental process, in Embryo, Nonmammalian (PMID 26701863)
